2-(9Z-octadecenoyl)-glycerol + (5Z,8Z,11Z,14Z)-eicosatetraenoyl-CoA = 1-(5Z,8Z,11Z,14Z-eicosatetraenoyl)-2-(9Z-octadecenoyl)-glycerol + CoA
Rhea reaction RHEA:77547

Left side:
- 2-(9Z-octadecenoyl)-glycerol [2-oleoylglycerol]: CHEBI:73990; formula C21H40O4, charge 0; SMILES CCCCCCCC/C=C\CCCCCCCC(=O)OC(CO)CO
- (5Z,8Z,11Z,14Z)-eicosatetraenoyl-CoA [arachidonoyl-CoA(4−)]: CHEBI:57368; formula C41H62N7O17P3S, charge -4; SMILES CCCCC/C=C\C/C=C\C/C=C\C/C=C\CCCC(=O)SCCNC(=O)CCNC(=O)[C@H](O)C(C)(C)COP(=O)([O-])OP(=O)([O-])OC[C@H]1O[C@@H](n2cnc3c(N)ncnc32)[C@H](O)[C@@H]1OP(=O)([O-])[O-]
Right side:
- 1-(5Z,8Z,11Z,14Z-eicosatetraenoyl)-2-(9Z-octadecenoyl)-glycerol [1-arachidonoyl-2-oleoylglycerol]: CHEBI:75611; formula C41H70O5, charge 0; SMILES CCCCC/C=C\C/C=C\C/C=C\C/C=C\CCCC(=O)OCC(CO)OC(=O)CCCCCCC/C=C\CCCCCCCC
- CoA [coenzyme A(4−)]: CHEBI:57287; formula C21H32N7O16P3S, charge -4; SMILES CC(C)(COP(=O)([O-])OP(=O)([O-])OC[C@H]1O[C@@H](n2cnc3c(N)ncnc32)[C@H](O)[C@@H]1OP(=O)([O-])[O-])[C@@H](O)C(=O)NCCC(=O)NCCS
Reaction SMILES (left to right): CCCCCCCC/C=C\CCCCCCCC(=O)OC(CO)CO.CCCCC/C=C\C/C=C\C/C=C\C/C=C\CCCC(=O)SCCNC(=O)CCNC(=O)[C@H](O)C(C)(C)COP(=O)([O-])OP(=O)([O-])OC[C@H]1O[C@@H](N2C=NC3=C2N=CN=C3N)[C@H](O)[C@@H]1OP(=O)([O-])[O-]>>CCCCC/C=C\C/C=C\C/C=C\C/C=C\CCCC(=O)OCC(CO)OC(=O)CCCCCCC/C=C\CCCCCCCC.CC(C)(COP(=O)([O-])OP(=O)([O-])OC[C@H]1O[C@@H](N2C=NC3=C2N=CN=C3N)[C@H](O)[C@@H]1OP(=O)([O-])[O-])[C@@H](O)C(=O)NCCC(=O)NCCS
Status: approved, chemically balanced.
Gene Ontology function: GO:0003846 2-acylglycerol O-acyltransferase activity
Specific form of: a 2-acylglycerol + an acyl-CoA = a 1,2-diacylglycerol + CoA (RHEA:16741)

Enzymes curated in Swiss-Prot (5 proteins, 3 organisms):
- Homo sapiens (Human): MOGAT2, 2-acylglycerol O-acyltransferase 2 (Q3SYC2; physiological direction left-to-right; experimental; PMID:12621063); MOGAT1, 2-acylglycerol O-acyltransferase 1 (Q96PD6; physiological direction left-to-right; by similarity)
- Mus musculus (Mouse): Mogat2, 2-acylglycerol O-acyltransferase 2 (Q80W94; physiological direction left-to-right; experimental; PMID:12730219); Mogat1, 2-acylglycerol O-acyltransferase 1 (Q91ZV4; physiological direction left-to-right; experimental; PMID:12621063)
- Bos taurus (Bovine): MOGAT1, 2-acylglycerol O-acyltransferase 1 (Q70VZ7; physiological direction left-to-right; by similarity)

Literature: PMID:12621063
